A KEGG ortholog group

[Reactions catalysed]
L-Glutamine + H2O <=> L-Glutamate + Ammonia (R00256)
2 ATP + L-Glutamine + HCO3- + H2O <=> 2 ADP + Orthophosphate + L-Glutamate + Carbamoyl phosphate (R00575)
ATP + Carbamate <=> ADP + Carbamoyl phosphate (R01395)
Carbamoyl phosphate + L-Aspartate <=> Orthophosphate + N-Carbamoyl-L-aspartate (R01397)
(S)-Dihydroorotate + H2O <=> N-Carbamoyl-L-aspartate (R01993)
ATP + HCO3- <=> ADP + Carboxyphosphate (R10948)
Ammonia + Carboxyphosphate <=> Carbamate + Orthophosphate (R10949)

[Pathways]
Arginine biosynthesis (map00220)
Pyrimidine metabolism (map00240)
Alanine, aspartate and glutamate metabolism (map00250)
Metabolic pathways (map01100)
Biosynthesis of secondary metabolites (map01110)
Biosynthesis of cofactors (map01240)

[Modules]
De novo pyrimidine biosynthesis, glutamine (+ PRPP) => UMP (M00051)

[Diseases]
Early infantile epileptic encephalopathy (H00606)

[Functional classification]
KEGG Orthology (KO) > Brite Hierarchies > Protein families: metabolism > Peptidases and inhibitors
Enzymes > 2. Transferases > 2.1  Transferring one-carbon groups > 2.1.3  Carboxy- and carbamoyltransferases > 2.1.3.2  aspartate carbamoyltransferase
Enzymes > 3. Hydrolases > 3.5  Acting on carbon-nitrogen bonds, other than peptide bonds > 3.5.2  In cyclic amides > 3.5.2.3  dihydroorotase
Enzymes > 6. Ligases > 6.3  Forming carbon-nitrogen bonds > 6.3.5  Carbon-nitrogen ligases with glutamine as amido-N-donor > 6.3.5.5  carbamoyl-phosphate synthase (glutamine-hydrolysing)
Peptidases and inhibitors > Cysteine peptidases > Family C26: gamma-glutamyl hydrolase family
Peptidases and inhibitors > Metallo peptidases > Family M38: beta-aspartyl dipeptidase family

Name of this ortholog: carbamoyl-phosphate synthase / aspartate carbamoyltransferase / dihydroorotase
KEGG ortholog K11540
Symbol: CAD
EC: 6.3.5.5, 2.1.3.2, 3.5.2.3

[Genes in model organisms]
Homo sapiens (human): CAD
Mus musculus (house mouse): Cad
Drosophila melanogaster (fruit fly): r
Caenorhabditis elegans (nematode): pyr-1
Rattus norvegicus (rat): Cad
Danio rerio (zebrafish): cad

[Cross-references]
GO: 0004088 0004070 0004151

[References]
Iwahana H et al. Molecular cloning of a human cDNA encoding a trifunctional enzyme of carbamoyl-phosphate synthetase-aspartate transcarbamoylase-dihydroorotase in de Novo pyrimidine synthesis. Biochem Biophys Res Commun 219:249-55 (1996) PMID:8619816
Grande-Garcia A et al. Structure, functional characterization, and evolution of the dihydroorotase domain of human CAD. Structure 22:185-98 (2014) doi:10.1016/j.str.2013.10.016
